# fructose 5-dehydrogenase cytochrome subunit
KEGG ortholog K23275
Symbol: fdhC

Functional classification
- KEGG Orthology (KO) > Not Included in Pathway or Brite > Unclassified: metabolism > Energy metabolism

Cross-references
- COG: COG2010

References
- Kawai S et al. Heterologous overexpression and characterization of a flavoprotein-cytochrome c complex fructose dehydrogenase of Gluconobacter japonicus NBRC3260. Appl Environ Microbiol 79:1654-60 (2013) PMID:23275508
